Protein homeostasis
Mus musculus, MitoCarta3.0 (Rath et al. 2021, PMID:33174596)

Parent terms: is a Protein import, sorting and homeostasis
Child terms with annotated genes: Proteases (29); Chaperones (17)

Members (7):
- Casp8 (caspase 8): (outer membrane)
- Dnajc4 (DnaJ heat shock protein family (Hsp40) member C4): (membrane)
- Mul1 (mitochondrial ubiquitin ligase activator of NFKB 1): (outer membrane)
- Park7 (Parkinson disease (autosomal recessive, early onset) 7): (outer membrane)
- Pdf (peptide deformylase (mitochondrial)): (matrix)
- Prss35 (serine protease 35)
- Stoml2 (stomatin (Epb7.2)-like 2): (inner membrane)

Further genes annotated to more specific terms (46):
Clpx, Htra2, Lactb, Nrdc, Oma1, Atp23, Timm10, Timm8a2, Casp9, Parl, Timm13, Nln, Lap3, Xpnpep3, Ide, Timm10b, Phb1, Afg3l1, Usp30, Immp2l, Timm8a1, Hspe1, Phb2, Dnlz, Yme1l1,
Spg7, Afg1l, Hspd1, Metap1d, Fkbp10, Trap1, Immp1l, Casp3, Mipep, Afg3l2, Clpb, Lonp1, Atad1, Maip1, Timm8b, Pmpca, Pmpcb, Dnaja3, Timm9, Clpp, Pitrm1
